RAB11FIP1 (Homo sapiens): relations recorded in Comparative Toxicogenomics Database
This database curates links between chemicals and genes. Its gene-to-gene pairs are inferred by rule, often only because both genes are linked to the same chemical, so the cited papers may not show a direct effect.

RAB11FIP1 has its expression controlled by NOG [PMID 27188386].
RAB11FIP1 has its state changed by OGA.
RAB11FIP1 is affected by (-)-demecolcine [PMID 23649840]; 17beta-estradiol [PMID 17121429, 19167446, 31614463]; 2,2',4,4'-Tetrabromodiphenyl ether [PMID 31675489]; 2,4-dibromophenyl 2,4,6-tribromophenyl ether [PMID 31675489]; 3,3',5,5'-tetrabromobisphenol A [PMID 31675489]; 5-aza-2'-deoxycytidine [PMID 23300844]; CGP 52608 [PMID 28238834]; Delta(9)-tetrahydrocannabinol [PMID 29691375]; FR900359 [PMID 37730182]; N-methyl-4-phenylpyridinium [PMID 24810058, 28801915]; Vincristine [PMID 23649840]; all-trans-retinoic acid [PMID 33167477]; aristolochic acid A [PMID 33212167]; benzo[a]pyrene [PMID 27901495]; benzo[a]pyrene diol epoxide I [PMID 20018196]; bis(2-chloroethyl) sulfide [PMID 25102026]; bisphenol A [PMID 27156127, 31675489]; butanal [PMID 26079696]; butyric acid [PMID 33770205]; caffeine [PMID 35688186]; calcitriol [PMID 21592394, 26485663]; cisplatin [PMID 23300844]; copper(II) sulfate [PMID 19549813]; coumarin [PMID 35688186]; coumestrol [PMID 19167446].
RAB11FIP1 is affected by cyclosporin A [PMID 27989131]; decabromodiphenyl ether [PMID 31675489]; dorsomorphin [PMID 27188386]; doxorubicin [PMID 29803840]; entinostat [PMID 27188386]; enzyme inhibitor [PMID 23301498]; ethanol [PMID 29432896]; ethylbenzene [PMID 26018793]; hydrogen peroxide [PMID 20044591]; ivermectin [PMID 32959892]; menadione [PMID 20044591]; methylmercury chloride [PMID 23179753, 28001369]; panobinostat [PMID 33770205]; phenylmercury acetate [PMID 26272509, 27188386]; potassium chromate [PMID 22714537]; quercetin [PMID 35688186]; sodium arsenite [PMID 28595984, 34032870, 37682722]; testosterone [PMID 21592394]; toluene [PMID 26018793]; trichostatin A [PMID 24935251, 28542535]; urethane [PMID 28818685]; valproic acid [PMID 17292431, 23179753, 25979313, 27188386, 28001369]; vorinostat [PMID 33770205]; xylene [PMID 26018793].
RAB11FIP1 is in a complex with ESR1; RORA.